1-hexadecanoyl-2-nonadioyl-sn-glycero-3-phosphocholine + H2O = 2-nonadioyl-sn-glycero-3-phosphocholine + hexadecanoate + H(+)
Rhea reaction RHEA:62464

Left side:
- 1-hexadecanoyl-2-nonadioyl-sn-glycero-3-phosphocholine [1-palmitoyl-2-azelaoyl-sn-glycero-3-phosphocholine(1−)]: CHEBI:78207; formula C33H63NO10P, charge -1; SMILES CCCCCCCCCCCCCCCC(=O)OC[C@H](COP(=O)([O-])OCC[N+](C)(C)C)OC(=O)CCCCCCCC(=O)[O-]
- H2O [water]: CHEBI:15377; formula H2O, charge 0; SMILES O
Right side:
- 2-nonadioyl-sn-glycero-3-phosphocholine [2-azelaoyl-sn-glycero-3-phosphocholine(1−)]: CHEBI:145780; formula C17H33NO9P, charge -1; SMILES C[N+](C)(C)CCOP(=O)([O-])OC[C@@H](CO)OC(=O)CCCCCCCC(=O)[O-]
- hexadecanoate: CHEBI:7896; formula C16H31O2, charge -1; SMILES CCCCCCCCCCCCCCCC(=O)[O-]
- H(+) [hydron]: CHEBI:15378; formula H, charge 1; SMILES [H+]
Reaction SMILES (left to right): CCCCCCCCCCCCCCCC(=O)OC[C@H](COP(=O)([O-])OCC[N+](C)(C)C)OC(=O)CCCCCCCC(=O)[O-].[H]O[H]>>C[N+](C)(C)CCOP(=O)([O-])OC[C@@H](CO)OC(=O)CCCCCCCC(=O)[O-].CCCCCCCCCCCCCCCC(=O)[O-].[H+]
Status: approved, chemically balanced.
Gene Ontology function: GO:0008970 glycerophospholipid phospholipase A1 activity
Specific form of: a 1,2-diacyl-sn-glycero-3-phosphocholine + H2O = a 2-acyl-sn-glycero-3-phosphocholine + a fatty acid + H(+) (RHEA:18689)

Enzymes curated in Swiss-Prot (5 proteins, 5 organisms):
- Homo sapiens (Human): PLA2G15, Lysosomal phospholipase A and acyltransferase (Q8NCC3; physiological direction left-to-right; experimental; PMID:30830753)
- Mus musculus (Mouse): Pla2g15, Lysosomal phospholipase A and acyltransferase (Q8VEB4; physiological direction left-to-right; experimental; PMID:27993948)
- Bos taurus (Bovine): PLA2G15, Lysosomal phospholipase A and acyltransferase (Q8WMP9; physiological direction left-to-right; by similarity)
- Canis lupus familiaris (Dog) (Canis familiaris): PLA2G15, Lysosomal phospholipase A and acyltransferase (Q6XPZ3; physiological direction left-to-right; by similarity)
- Rattus norvegicus (Rat): Pla2g15, Lysosomal phospholipase A and acyltransferase (Q675A5; physiological direction left-to-right; by similarity)

Literature: PMID:27993948
